Reaction: H2O + D-Alanine + 2,6-Dichloroindophenol <-> Pyruvate + NH3 + Reduced 2,6-dichlorophenolindophenol (SABIO-RK)
MetaNetX Reaction: MNXR172402

Escherichia coli: With other acceptors (EC 1.4.99), dadA (P0A6J5). Source: Biochemical, genetic, and regulatory studies of alanine catabolism in Escherichia coli K12 (PMID 13292).
  - 2,6-Dichloroindophenol + D-Alanine + H2O => Pyruvate + NH3 + Reduced 2,6-dichlorophenolindophenol; rate law Michaelis-Menten; pH 7.2; concentration(2,6-Dichloroindophenol) 0.0001 M, Km(D-Alanine) 0.03 M, concentration(D-Alanine) 0 to 0.0333 M